A biosynthetic gene cluster
Organism: Streptomyces sp. NRRL S-118 (NCBI taxon 1463881)
Biosynthetic class: ribosomal, RiPP
Locus: NZ_KL591029.1, positions 29465-35073
Annotation: completeness unknown, quality questionable.

Genes, in cluster order
- IH00_RS42245 (WP_107064568.1; 37 aa, + strand): keywimysin-related RiPP
- IH00_RS0132710 (WP_234335044.1; 556 aa, + strand): asparagine synthase-related protein. predicted role: biosynthetic; domains Asn_synthase
- IH00_RS0132715 (WP_031079703.1; 85 aa, + strand): lasso peptide biosynthesis PqqD family chaperone. predicted role: biosynthetic, additional; domains Stand_Alone_Lasso_RRE, PF05402, PqqD_RRE
- IH00_RS0132720 (WP_031079704.1; 138 aa, + strand): lasso peptide biosynthesis B2 protein. predicted role: biosynthetic; domains PF13471
- IH00_RS0132725 (WP_234335045.1; 637 aa, + strand): ABC transporter ATP-binding protein. predicted role: transport

References: PMID 28244986

This cluster makes lagmysin (MIBiG BGC0001645).

Compounds
- lagmysin: C67H109N19O21, 1515.8045 Da; SMILES C[C@H]1C(=O)NCC(=O)N[C@H](C(=O)NCC(=O)N[C@H](C(=O)N2CCC[C@H]2C(=O)N[C@@H](CC(=O)N[C@H](C(=O)N1)CC(C)C)C(=O)N[C@@H](CC(C)C)C(=O)N[C@@H](CC(C)C)C(=O)NCC(=O)NCC(=O)N[C@@H](CC3=CN=CN3)C(=O)N[C@@H](CO)C(=O)N[C@@H](CC(C)C)C(=O)N[C@@H](CC(C)C)C(=O)O)CO)CCC(=O)N; database ids pubchem:124080857